Category: slc43
Organism: Homo sapiens
Source: Surfaceome, functional category of intercellular communication
Parent category: transporter

Members (3):
SLC43A1, SLC43A2, SLC43A3